Pathway figure: Genetic variants of TORC1 signaling pathway affect nitrogen consumption in Saccharomyces cerevisiae during alcoholic fermentation
Paper: Genetic variants of TORC1 signaling pathway affect nitrogen consumption in Saccharomyces cerevisiae during alcoholic fermentation. Jennifer Molinet, et al. PLoS One. 2019;14(7):e0220515. PMC6660096, F2
Text mining of the figure suggests these Homo sapiens genes: EIF2AK4, SLC6A1, NPR1, MLST8, RRAGC, RPTOR, CRTC1

Caption: In presence of nitrogen sources the EGO complex is activated, stimulating the activation of TORC1, which phosphorylates its two proximal targets: Sch9 and phosphatase complex. The phosphorylation of Sch9 implies the expression of genes related to ribosomal proteins and ribosomal biogenesis. The phosphorylation of the phosphatase complex promotes its inactivation and the repression of genes related with nitrogen metabolism (RTG, NCR and GAAC) and stress response. The genes selected in this study are in bold.
